Candidate Homo sapiens genes, from OCR of the figure and alias matching: INSR, PTPN1, SP1, IRS1

Caption: HFD treatment impairs miR-206 biogenesis. Ptpn1 encodes a non-receptor phospho-tyrosine protein phosphatase (Ptp1b), which can dephosphorylate Insr, Irs and PP2A (phosphatase 2A). By targeting Ptpn1, miR-206 prevents dephosphorylation of Insr and Irs1, which subsequently improves insulin sensitivity and prevents gluconeogenesis. PP2A is able to activate Srebp1c transcription by dephosphorylating Sp1, a transcription factor of Srebp1c. Thus, miR-206 is able to inhibit lipogenesis via the Ptpn1-PP2A-Sp1-Srebp1c pathway. Thus, miR-206 can simultaneously improve insulin sensitivity through Ptpn1-Insr/Irs1 and inhibit lipogenesis via Ptpn1-Pp2a-Sp1-Srebp1c axis.
Paper: MicroRNA-206 prevents hepatosteatosis and hyperglycemia by facilitating insulin signaling and impairing lipogenesis. Heng Wu, et al. J Hepatol. 2017 Apr;66(4):816-824. PMC5568011, Fig. 7
Pathway figure: MicroRNA-206 prevents hepatosteatosis and hyperglycemia by facilitating insulin signaling and impairing lipogenesis
